Lithium Carbonate
Rattus norvegicus, Comparative Toxicogenomics Database, MeSH D016651

Lithium Carbonate results in decreased activity of protein:
- Cat, Gsr (PMID 28988373)
- Alad (PMID 19083387)
- Pfkfb2 (PMID 10700396)

Lithium Carbonate results in increased activity of protein:
- Casp3 (PMID 27588890)

Lithium Carbonate results in decreased expression of protein:
- Ins1 (PMID 10700396)

Interactions in context:
- Lithium Carbonate promotes the reaction [sodium arsenite results in decreased activity of ALAD protein] (PMID 28988373)
- sodium arsenite promotes the reaction [Lithium Carbonate results in decreased activity of ALAD protein] (PMID 28988373)
- Zinc Sulfate inhibits the reaction [Lithium Carbonate results in decreased activity of ALAD protein] (PMID 19083387)
- Butylated Hydroxytoluene inhibits the reaction [Lithium Carbonate results in increased activity of CASP3 protein] (PMID 27588890)
- Cyclosporine inhibits the reaction [Lithium Carbonate results in increased activity of CASP3 protein] (PMID 27588890)
- Lithium Carbonate promotes the reaction [sodium arsenite results in decreased activity of CAT protein] (PMID 28988373)
- sodium arsenite promotes the reaction [Lithium Carbonate results in decreased activity of CAT protein] (PMID 28988373)
- Lithium Carbonate promotes the reaction [sodium arsenite results in decreased activity of GSR protein] (PMID 28988373)
- sodium arsenite promotes the reaction [Lithium Carbonate results in decreased activity of GSR protein] (PMID 28988373)
- Lithium Carbonate inhibits the reaction [Streptozocin results in decreased expression of INS1 protein] (PMID 10700396)
- Acetylcysteine inhibits the reaction [[Lithium Carbonate results in increased abundance of Lithium] which results in increased expression of MIR21 mRNA] (PMID 31928237)
- [Lithium Carbonate results in increased abundance of Lithium] which results in increased expression of MIR21 mRNA (PMID 31928237)
- Acetylcysteine inhibits the reaction [[Lithium Carbonate results in increased abundance of Lithium] which results in increased expression of MIR29B1 mRNA] (PMID 31928237)
- [Lithium Carbonate results in increased abundance of Lithium] which results in increased expression of MIR29B1 mRNA (PMID 31928237)
- Acetylcysteine inhibits the reaction [[Lithium Carbonate results in increased abundance of Lithium] which results in increased expression of NOS3 protein] (PMID 31928237)
- [Lithium Carbonate results in increased abundance of Lithium] which results in increased expression of NOS3 protein (PMID 31928237)
- Lithium Carbonate inhibits the reaction [Streptozocin results in decreased activity of PFKFB2 protein] (PMID 10700396)
- Acetylcysteine inhibits the reaction [[Lithium Carbonate results in increased abundance of Lithium] which results in increased expression of TNNI3 protein] (PMID 31928237)
- [Lithium Carbonate results in increased abundance of Lithium] which results in increased expression of TNNI3 protein (PMID 31928237)

Effects on cell and tissue processes:
- Lithium Carbonate results in decreased 6-phosphofructo-2-kinase activity, in Liver (PMID 10700396)
- Lithium Carbonate inhibits the reaction [[Isoproterenol co-treated with Guanylyl Imidodiphosphate] results in increased activation of adenylate cyclase activity], in Cerebral Cortex, Cell Membrane (PMID 1653373)
- Lithium Carbonate inhibits the reaction [[Sodium Fluoride co-treated with Guanylyl Imidodiphosphate] results in increased activation of adenylate cyclase activity], in Cerebral Cortex, Cell Membrane (PMID 1653373)
- Lithium Carbonate inhibits the reaction [Sodium Fluoride results in increased activation of adenylate cyclase activity], in Cerebral Cortex, Cell Membrane (PMID 1653373)
- Acetylcysteine inhibits the reaction [[Lithium Carbonate results in increased abundance of Lithium] which results in increased apoptotic chromosome condensation], in Myocardium (PMID 31928237)
- [Lithium Carbonate results in increased abundance of Lithium] which results in increased apoptotic chromosome condensation, in Myocardium (PMID 31928237)
- Lithium Carbonate results in decreased ATP biosynthetic process, in Myocytes, Cardiac (PMID 27588890)
- Acetylcysteine inhibits the reaction [[Lithium Carbonate results in increased abundance of Lithium] which results in increased collagen fibril organization], in Heart Ventricles (PMID 31928237)
- [Lithium Carbonate results in increased abundance of Lithium] which results in increased collagen fibril organization, in Heart Ventricles (PMID 31928237)
- 8-Hydroxy-2'-Deoxyguanosine inhibits the reaction [[Lithium Carbonate results in increased DNA modification] which results in increased abundance of Lithium], in Heart Ventricles (PMID 31928237)
- Acetylcysteine inhibits the reaction [8-Hydroxy-2'-Deoxyguanosine inhibits the reaction [[Lithium Carbonate results in increased DNA modification] which results in increased abundance of Lithium]], in Heart Ventricles (PMID 31928237)
- [Lithium Carbonate results in increased abundance of Lithium] which results in increased DNA modification, in Heart Ventricles (PMID 31928237)
- Lithium Carbonate inhibits the reaction [Streptozocin results in decreased glucokinase activity], in Liver (PMID 10700396)
- Lithium Carbonate results in decreased glucokinase activity, in Liver (PMID 10700396)
- Lithium Carbonate promotes the reaction [sodium arsenite results in decreased glutathione biosynthetic process], in Erythrocytes (PMID 28988373)
- Lithium Carbonate results in decreased glutathione biosynthetic process, in Erythrocytes (PMID 28988373)
- sodium arsenite promotes the reaction [Lithium Carbonate results in decreased glutathione biosynthetic process], in Erythrocytes (PMID 28988373)
- Lithium Carbonate results in decreased glutathione peroxidase activity, in Erythrocytes (PMID 28988373)
- Lithium Carbonate promotes the reaction [sodium arsenite results in decreased glutathione transferase activity], in Erythrocytes (PMID 28988373)
- Lithium Carbonate results in decreased glutathione transferase activity, in Erythrocytes (PMID 28988373)
- Lithium Carbonate inhibits the reaction [Streptozocin results in decreased glycogen biosynthetic process], in Liver (PMID 10700396)
- Lithium Carbonate results in decreased glycogen biosynthetic process, in Liver (PMID 10700396)
- Lithium Carbonate promotes the reaction [Streptozocin results in decreased glycogen phosphorylase activity], in Liver (PMID 10700396)
- Lithium Carbonate results in decreased glycogen phosphorylase activity, in Liver (PMID 10700396)
- Lithium Carbonate inhibits the reaction [Streptozocin results in decreased glycogen (starch) synthase activity], in Liver (PMID 10700396)
- Lithium Carbonate results in increased glycogen (starch) synthase activity, in Liver (PMID 10700396)
- [Lithium Carbonate co-treated with sodium arsenite] results in decreased hemoglobin biosynthetic process, in Blood (PMID 28988373)
- Lithium Carbonate results in decreased hemoglobin biosynthetic process, in Erythrocytes (PMID 28988373)
- [Lithium Carbonate co-treated with sodium arsenite] affects leukocyte homeostasis, in Blood (PMID 28988373)
- [[Lithium Carbonate co-treated with sodium arsenite] affects leukocyte homeostasis] which affects lymphocyte homeostasis, in Blood (PMID 28988373)
- Butylated Hydroxytoluene inhibits the reaction [Lithium Carbonate results in increased lipid catabolic process], in Myocytes, Cardiac (PMID 27588890)
- Cyclosporine inhibits the reaction [Lithium Carbonate results in increased lipid catabolic process], in Myocytes, Cardiac (PMID 27588890)
- Lithium Carbonate promotes the reaction [sodium arsenite results in increased lipid catabolic process], in Erythrocytes (PMID 28988373)
- Lithium Carbonate results in increased lipid catabolic process, in Myocytes, Cardiac (PMID 27588890)
- Lithium Carbonate results in increased lipid catabolic process, in Erythrocytes (PMID 28988373)
- sodium arsenite promotes the reaction [Lithium Carbonate results in increased lipid catabolic process], in Erythrocytes (PMID 28988373)
- Lithium Carbonate results in increased membrane lipid catabolic process, in Cerebral Cortex, Synaptosomes (PMID 3753101)
- Lithium Carbonate results in increased membrane lipid catabolic process, in Kidney (PMID 3753101)
- Lithium Carbonate promotes the reaction [sodium arsenite results in decreased P-type sodium:potassium-exchanging transporter activity], in Erythrocytes (PMID 28988373)
- Lithium Carbonate results in decreased P-type sodium:potassium-exchanging transporter activity, in Erythrocytes (PMID 28988373)
- sodium arsenite promotes the reaction [Lithium Carbonate results in decreased P-type sodium:potassium-exchanging transporter activity], in Erythrocytes (PMID 28988373)
- Lithium Carbonate affects the reaction [Streptozocin results in decreased pyruvate kinase activity], in Liver (PMID 10700396)
- Lithium Carbonate results in decreased pyruvate kinase activity, in Liver (PMID 10700396)
- Lithium Carbonate results in increased reactive oxygen species biosynthetic process, in Mitochondria (PMID 27588890)
- Lithium Carbonate affects regulation of mitochondrial membrane potential, in Mitochondria (PMID 27588890)
- Butylated Hydroxytoluene inhibits the reaction [Lithium Carbonate results in increased release of cytochrome c from mitochondria], in Mitochondria (PMID 27588890)
- Cyclosporine inhibits the reaction [Lithium Carbonate results in increased release of cytochrome c from mitochondria], in Mitochondria (PMID 27588890)
- Lithium Carbonate results in increased release of cytochrome c from mitochondria, in Mitochondria (PMID 27588890)
- Lithium Carbonate results in decreased succinate dehydrogenase (ubiquinone) activity, in Mitochondria (PMID 27588890)
- Lithium Carbonate promotes the reaction [sodium arsenite results in decreased superoxide dismutase activity], in Erythrocytes (PMID 28988373)
- Lithium Carbonate results in decreased superoxide dismutase activity, in Erythrocytes (PMID 28988373)
- sodium arsenite promotes the reaction [Lithium Carbonate results in decreased superoxide dismutase activity], in Erythrocytes (PMID 28988373)
- Acetylcysteine inhibits the reaction [[Lithium Carbonate results in increased abundance of Lithium] which results in increased vacuole organization], in Myocardium (PMID 31928237)
- [Lithium Carbonate results in increased abundance of Lithium] which results in increased vacuole organization, in Myocardium (PMID 31928237)
